A compound

Properties:
- Formula: C12H11I3N2O4
- Exact mass: 627.7853
- Mol weight: 627.94

Classification:
- Anatomical Therapeutic Chemical (ATC) classification > V VARIOUS > V08 CONTRAST MEDIA > V08A X-RAY CONTRAST MEDIA, IODINATED > V08AA Watersoluble, nephrotropic, high osmolar X-ray contrast media > V08AA02 this compound

The compound described above: Metrizoic acid
KEGG compound C14165

Comment:
- ATC code: V08AA02
- Drug group: DG01173

Cross-references:
- CAS: 1949-45-7
- PubChem: 7846977
- ChEBI: 34847
- J-GLOBAL: J7.828J
